Organism: multiple species (generic pathway)

Steps (the source gives no order; links and order are inferred where one step's product is used by another):

Step 1. Heterodimer association
Reaction: AT1-R + G protein => AT1R/G protein complex
Compartment: cytosol
Where:
  AT1-R: family of Homo sapiens AGTR1; Bos taurus AGTR1; Gallus gallus AGTR1; Macaca mulatta AGTR1; Mus musculus Agtr1b, Agtr1a; Rattus norvegicus Agtr1a, Agtr1b
  G protein = complex of Gbeta, Gqalpha, Ggamma
  Gbeta: family of Homo sapiens GNB4, GNB1, GNB3, GNB5, GNB2; Bos taurus GNB2, GNB4, GNB1, GNB3; Canis lupus familiaris GNB1, GNB4; Danio rerio gnb1a, gnb4a, gnb1b; Gallus gallus GNB4; Macaca mulatta GNB3, GNB4, GNB1, GNB5; Monodelphis domestica GNB3, GNB1, GNB4; Mus musculus Gnb3, Gnb2, Gnb4, Gnb1, Gnb5; Ornithorhynchus anatinus GNB4, GNB1; Pan troglodytes GNB2, GNB3, GNB4, GNB5; Rattus norvegicus Gnb3, Gnb1, Gnb2
  Gqalpha: family of Homo sapiens GNAQ; Bos taurus GNAQ; Danio rerio gnaq; Gallus gallus RCJMB04_23b22; Monodelphis domestica LOC100011605; Mus musculus Gnaq; Pan troglodytes GNAQ
  Ggamma: family of Homo sapiens GNG11, GNG8, GNG7, GNG3, GNG4, GNGT2, GNG10; Bos taurus GNG7, GNG11, GNG8, GNG4, GNG10, GNGT2, GNG3; Canis lupus familiaris GNG8, LOC119877015, GNG3; Macaca mulatta GNG7, GNG4; Monodelphis domestica A0A5F8GE23, GNG8, GNG3, GNG4; Mus musculus Gng4, Gng7, Gng3, Gng8, Gngt2, Gng10, Gng11; Ornithorhynchus anatinus GNG7, GNG4; Pan troglodytes GNG3, GNG11, GNG10, GNG4; Rattus norvegicus Gng3, Gng7, Gng11, Gng8; Xenopus tropicalis gng3
  AT1R/G protein complex = complex of Gqalpha, Ggamma, Gbeta, AT1-R
Followed by: step 2

Step 2. Heterodimer association
Reaction: AT1R/G protein complex [cytosol] + AngII => AngII/AT1-R G protein complex [cytosol]
Catalyst: GRK5 [cytosol] | GRK6 [cytosol]
Where:
  AngII: family of Homo sapiens AGT; Macaca mulatta AGT; Mus musculus Agt; Pan troglodytes AGT; Rattus norvegicus Agt
  AngII/AT1-R G protein complex = complex of Gbeta, Gqalpha, AT1-R {active}, AngII, Ggamma
  GRK5: family of Homo sapiens GRK5; Bos taurus GRK5; Canis lupus familiaris GRK5; Gallus gallus GRK5; Macaca mulatta GRK5; Monodelphis domestica F7DA21; Mus musculus Grk5; Pan troglodytes GRK5; Rattus norvegicus Grk5
  GRK6: family of Homo sapiens GRK6; Bos taurus GRK6; Canis lupus familiaris GRK6; Macaca mulatta GRK6; Mus musculus Grk6; Rattus norvegicus Grk6
Followed by: step 3

Step 3. Dissociation
Reaction: AngII/AT1-R G protein complex => AngII/AT1-R complex + Gbetagamma {active} + Gqalpha {active}
Compartment: cytosol
Where:
  AngII/AT1-R complex = complex of AT1-R {active}, AngII
  Gbetagamma {active} = complex of Gbeta, Ggamma
Followed by: step 6, step 4, step 5, step 7, step 26

Step 4. State transition
Reaction: GRK3 => GRK3 {active}
Compartment: cytosol
Catalyst: Gbetagamma {active}
Where:
  GRK3: family of Homo sapiens GRK3; Bos taurus GRK3; Danio rerio grk3; Macaca mulatta GRK3; Monodelphis domestica A0A5F8GHL2; Mus musculus Grk3; Pan troglodytes GRK3
Followed by: step 6

Step 5. State transition
Reaction: GRK2 => GRK2 {active}
Compartment: cytosol
Catalyst: Gbetagamma {active}
Where:
  GRK2: family of Homo sapiens GRK2; Bos taurus GRK2; Canis lupus familiaris GRK2; Macaca mulatta GRK2; Mus musculus Grk2; Pan troglodytes GRK2; Rattus norvegicus Grk2
Followed by: step 6

Step 6. Dissociation
Reaction: AngII/AT1-R complex [cytosol] => AT1-R [cytosol] + AngII
Catalyst: GRK3 {active} [cytosol] | GRK2 {active} [cytosol]
Followed by: step 2

Step 7. State transition
Reaction: PLC => PLC {active}
Compartment: cytosol
Catalyst: Gqalpha {active}
Where:
  PLC: family of Homo sapiens PLCB3, PLCB1, PLCB2; Bos taurus PLCB1; Canis lupus familiaris PLCB1, PLCB2, PLCB3; Macaca mulatta PLCB1, PLCB3, PLCB2; Monodelphis domestica PLCB1; Mus musculus Plcb2, Plcb1, Plcb3; Pan troglodytes PLCB1, PLCB3, PLCB2; Rattus norvegicus Plcb2, Plcb3, Plcb1
Followed by: step 8

Step 8. Dissociation
Reaction: PiP2 => IP3 + DAG
Compartment: cytosol
Catalyst: PLC {active}
Followed by: step 15, step 9

Step 9. State transition
Reaction: PKC => PKC {active}
Compartment: cytosol
Catalyst: Ca2+ | DAG
Where:
  PKC: family of Homo sapiens PRKCA; Macaca mulatta PRKCA; Monodelphis domestica F6RA79; Mus musculus Prkca; Pan troglodytes PRKCA
Followed by: step 10

Step 10. State transition
Reaction: Raf1 => Raf1 {active}
Compartment: cytosol
Catalyst: PKC {active}
Where:
  Raf1: family of Homo sapiens RAF1; Canis lupus familiaris RAF1; Gallus gallus RAF1; Macaca mulatta RAF1; Monodelphis domestica F7BRK5; Mus musculus Raf1; Pan troglodytes RAF1; Rattus norvegicus Raf1
Followed by: step 11

Step 11. State transition
Reaction: MEK => MEK {active}
Compartment: cytosol
Catalyst: Raf1 {active}
Where:
  MEK: family of Homo sapiens MAP2K2, MAP2K1; Bos taurus MAP2K1; Canis lupus familiaris MAP2K2; Gallus gallus MAP2K2; Macaca mulatta MAP2K1; Monodelphis domestica MAP2K1; Mus musculus Map2k1, Map2k2; Pan troglodytes MAP2K2, MAP2K1; Rattus norvegicus Map2k2, Map2k1
Followed by: step 12

Step 12. State transition
Reaction: MAPK => MAPK {active}
Compartment: nucleus
Catalyst: MEK {active} [cytosol]
Where:
  MAPK: family of Homo sapiens MAPK3, MAPK1; Bos taurus MAPK3; Canis lupus familiaris MAPK1; Macaca mulatta MAPK1; Monodelphis domestica MAPK1, MAPK3, F7E823; Mus musculus Mapk1, Mapk3; Pan troglodytes MAPK1, MAPK3; Rattus norvegicus Mapk1, Mapk3
Followed by: step 13

Step 13. State transition
Reaction: ELK1 => ELK1 {active}
Compartment: nucleus
Catalyst: MAPK {active}
Where:
  ELK1: family of Homo sapiens ELK1; Mus musculus Elk1; Rattus norvegicus Elk1
Followed by: step 14

Step 14. State transition
Reaction: EGR => EGR {active}
Compartment: nucleus
Activated by: ELK1 {active}
Where:
  EGR: family of Homo sapiens EGR1; Bos taurus EGR1; Canis lupus familiaris EGR1; Danio rerio egr1; Macaca mulatta EGR1; Mus musculus Egr1; Rattus norvegicus Egr1

Step 15. State transition
Reaction: IP3R => IP3R {active}
Compartment: endoplasmic reticulum
Regulated by: IP3 [cytosol]
Where:
  IP3R: family of Homo sapiens ITPR1, ITPR3, ITPR2; Bos taurus ITPR2, ITPR1, ITPR3; Canis lupus familiaris ITPR3; Gallus gallus ITPR1, ITPR2; Macaca mulatta ITPR2, ITPR1; Monodelphis domestica F6VQP7, ITPR2, A0A5F8H1Y0; Mus musculus Itpr3, Itpr1, Itpr2; Pan troglodytes ITPR1, ITPR2, ITPR3; Rattus norvegicus Itpr1, Itpr3, Itpr2
Followed by: step 16

Step 16. State transition
Reaction: Ca2+ [endoplasmic reticulum] => Ca2+ [cytosol]
Activated by: IP3R {active} [endoplasmic reticulum]

Step 17. State transition
Reaction: beta-ARR2 => beta-ARR2 {active}
Compartment: cytosol
Catalyst: AT1-R {active}
Where:
  beta-ARR2: family of Homo sapiens ARRB2; Bos taurus ARRB2; Macaca mulatta ARRB2; Mus musculus Arrb2; Pan troglodytes ARRB2; Rattus norvegicus Arrb2
Followed by: step 18

Step 18. Heterodimer association
Reaction: AT1-R + beta-ARR2 {active} => b-ArrAT1aR {active}
Compartment: cytosol
Where:
  b-ArrAT1aR {active} = complex of AT1-R, beta-ARR2 {active}
Followed by: step 19

Step 19. Transport
Reaction: b-ArrAT1aR {active} [cytosol] => b-ArrAT1aR {active} [endosome]
Followed by: step 20

Step 20. State transition
Reaction: Raf1 => Raf1 {active}
Compartment: endosome
Catalyst: b-ArrAT1aR {active}
Followed by: step 21

Step 21. State transition
Reaction: MEK => MEK {active}
Compartment: endosome
Catalyst: Raf1 {active}
Followed by: step 22

Step 22. State transition
Reaction: MAPK => MAPK {active}
Compartment: endosome
Catalyst: MEK {active}

Step 23. State transition
Reaction: CRAC => CRAC {active}
Compartment: endoplasmic reticulum
Regulated by: Ca2+ [cytosol]
Followed by: step 24

Step 24. State transition
Reaction: Ca2+ [endoplasmic reticulum] => Ca2+ [cytosol]
Activated by: CRAC {active} [endoplasmic reticulum]

Step 25. State transition
Reaction: beta-ARR1 => beta-ARR1 {active}
Compartment: cytosol
Catalyst: AT1-R {active}
Where:
  beta-ARR1: family of Homo sapiens ARRB1; Bos taurus ARRB1; Danio rerio arrb1; Mus musculus Arrb1; Pan troglodytes ARRB1; Rattus norvegicus Arrb1
Followed by: step 26

Step 26. State transition
Reaction: RhoA => RhoA {active}
Compartment: cytosol
Catalyst: Gqalpha {active} | beta-ARR1 {active}
Where:
  RhoA: family of Danio rerio rhocb, rhoab; Monodelphis domestica RHOA; Mus musculus Rhoa

Members (35): AGT, AGTR1, ARRB1, ARRB2, EGR1, ELK1, GNAQ, GNB1, GNB2, GNB3, GNB4, GNB5, GNG10, GNG11, GNG3, GNG4, GNG7, GNG8, GNGT2, GRK2, GRK3, GRK5, GRK6, ITPR1, ITPR2, ITPR3, MAP2K1, MAP2K2, MAPK1, MAPK3, PLCB1, PLCB2, PLCB3, PRKCA, RAF1

Name of the pathway: Angiotensin_II-stimulated_signaling_through_G_proteins_and_beta-arrestin
PANTHER Pathway P05911

The angiotensin 1a receptor mediates various angiotensin II (AngII)-dependent physiological responses such as vasoconstriction, smooth muscle cell motility and growth, and aldosterone secretion. By employing HEK-293 cells as a model system and utilizing b-arrestin and heterotrimeric guanine nucleotide-binding protein (G protein)-coupled receptor kinase (GRK) RNAi technology, various novel aspects of angiotensin type II 1a receptor (AT1aR)-mediated extracellular signal-regulated protein kinase (ERK) activation have been uncovered. Stimulation of the receptor with its peptide ligand AngII results in the activation of Gaq/11 and the downstream kinase protein kinase C (PKC). This leads to the activation of the ERK cascade. The time course of this G protein-dependent ERK activation is rapid and transient, and the active ERK translocates to the nucleus to stimulate transcriptional pathways governed by Elk-1 activity and early growth response I (EGR-1) induction. The G protein-dependent ERK activation is not sensitive to b-arrestin RNAi and is eliminated by the addition of chemical inhibitors of PKC such as Ro-31-8425. The AngII-stimulated ERK pathway has an additional component that remains active for prolonged periods and is insensitive to PKC inhibitors. This pool of ERK is completely sensitive to b-arrestin 2 siRNA and remains excluded from the nucleus. b-arrestin 2-complexed ERK is targeted to endosomal compartments, where it presumably phosphorylates cytosolic substrates. Quite interestingly, b-arrestin 2-dependent ERK activation occurs only when b-arrestin 2 is recruited to GRK5- and/or GRK6- phosphorylated receptors. Depletion of cellular GRK5 or GRK6 isoforms results in complete inhibition of b-arrestin 2-dependent ERK activation, whereas depletion of the other GRK isoforms (GRK2 and 3) does not affect b-arrestin 2-dependent pERK, or rather even increases it. However, GRK2/3 are the primary kinases responsible for the bulk of receptor phosphorylation and overall b-arrestin recruitment to the receptor. Thus, the b-arrestin 2-dependent ERK pathway is associated with a specific b-arrestin 2 conformation induced by the GRK5/6-phosphorylated state of the receptor and not merely with b-arrestin recruitment to the receptor. Quite unexpectedly, b-arrestin 1 siRNA treatment enhances ERK activation elicited by b-arrestin 2-dependent mechanisms, suggesting that at physiological levels, b-arrestin 1 may act as a "dominant-negative" leading to inhibition of b-arrestin 2-dependent pERK. Whereas b-arrestin 2 can engage the ERK pathway independent of G proteins, b-arrestin 1 stimulates the small guanosine triphosphatase (GTPase) RhoA cooperatively with Gaq/11, leading to cytoskeletal changes and stress fiber formation.
This pathway is adapted from the same pathway in STKE.
Medline=12582207
Medline=12949261
Medline=14711824
Medline=15205453
Medline=15355986
Medline=15611106
Medline=15671181
Website=http://stke.sciencemag.org/cgi/cm/stkecm;CMP_16109
PMID: 12582207
PMID: 12949261
PMID: 14711824
PMID: 15205453
PMID: 15355986
PMID: 15611106
PMID: 15671181